Lecithin (Saccharomyces cerevisiae): relations recorded in KEGG
These relations were computed from reaction records, so a cited paper may support only one of the underlying steps.

Lecithin is produced from acyl-CoA.
Lecithin is used to produce fatty acid.